# USH2 complex
Organism: Homo sapiens
Source: HGNC, mainclass

Members (4):
ADGRV1, PDZD7, USH2A, WHRN